Pcdha4 (MGI:MGI:1298406)
Organism: Mus musculus
Type: Gene Ontology causal activity model

Annotated activities:
- Pcdha4 has protein binding [PMID 15347688]
- Pcdha4 has protein binding; input Fyn [PMID 9655502]
Other statements:
- Pcdha4 (located in endoplasmic reticulum) [PMID 11401448]
- Pcdha4 (located in membrane) [PMID 15347688]
- Pcdha4 (located in synapse (part of neocortex; part of neuron)) [PMID 9655502]